Ligand: neuropeptide Y
Type: peptide

Targets:
- PrRP receptor [PRLHR] (antagonist, selective; pKi 5.4; human; PMID 15885496)
- Y1 receptor [NPY1R] (agonist; human)
- Y1 receptor [Npy1r] (agonist, full agonist; pIC50 8.6-8.8; rat; PMID 1316999)
- Y1 receptor [Npy1r] (agonist, full agonist; pKi 10.5; rat; PMID 9145427)
- Y2 receptor [NPY2R] (agonist; human)
- Y2 receptor [Npy2r] (agonist, full agonist; pKi 9.4; rat; PMID 11408607)
- Y2 receptor [NPY2R] (agonist, full agonist; pKi 9.3-9.5; human; PMID 8632753, 7592910)
- Y4 receptor [Npy4r] (agonist, full agonist; pKi 6.4; rat; PMID 9210181)
- Y4 receptor [NPY4R] (agonist, full agonist; pKi 8.0; human; PMID 7493937)
- Y4 receptor [Npy4r] (agonist, full agonist; pKi 6.4-8.8; rat; PMID 9145427, 9210181)
- Y5 receptor [Npy5r] (agonist, full agonist; pKi 9.3; rat; PMID 8824284)
- Y5 receptor [NPY5R] (agonist, full agonist; pKi 9.1; human; PMID 8824284)